SynGO synapse annotation of Dlgap4
GO-CAM causal activity model. Organism: Mus musculus.
Rationale: Figure 1: SAPAP4 (DLGAP4) -deficient mice were generated. Figure 2: Confocal imaging showed the number of branching points and path length of apical dendrites was reduced in KO mice as compared to control, with only minor non-significant effect on basal dendrites. There was a slight but significant decrease in the fraction of stubby spines in KO mice, while the relative amounts of mushroom-type and thin spines increased to some extent but not significantly (Fig. 2g). The mean spine density remained unchanged (Fig. 2h). EM corroborated that mean spine density was unchanged, but did find an increase of 70% for the mean area covered by the PSD. By focussing mainly on scaffold proteins and receptor subunits, we observed that the in vivo loss of SAPAP4 does not noticeably alter the molecular composition of the PSD (Fig. 2m). Noteworthy, we did not observe a compensatory increase in the level of other family members. By trend, postsynaptic levels of the NMDAR subunit GluN1 were found to be enlarged. Authors summarised: "Taken together, our findings show that SAPAP4 plays an important role in regulating PSD size, while exhibiting only minor effects on spine density and shape." Figure 3: electrophysiology of CA1 pyramidal neurons in acute hippocampal slices showed impaired synaptic transmission, plasticity and network activity in SAPAP4-deficient mouse brains. LTD was impaired in KO mice, while LTP was not. A significantly higher GluN2B/GluN2A ratio was observed. Authors conclude: "The increased GluN2B/GluN2A ratio at SAPAP4-deficient synapses suggests that SAPAP4 is critically involved in molecular events underlying NMDAR subunit transition and maturation of excitatory synapses." Importantly, authors remark that "While these data may suggest a synaptic function of SAPAP4 that is distinct from that of SAPAP2 and SAPAP3, they may as well reflect regional differences within the brain, such as varying expression levels of other PSD components.". Experimental description: result section: "Fig. 2: Altered dendritic arborisation, synaptic spines and PSDs of CA1 hippocampal neurons from Dlgap4geo/geo mice."
Gene products: Dlgap4

Annotated activities:
1. activity of Dlgap4 [confocal microscopy, electron microscopy, knockout: PMID 30664629]
   part of: regulation of synapse maturation (occurs in glutamatergic synapse (part of hippocampal formation)) [PMID 30664629]